DPH5 (Homo sapiens): relations recorded in Comparative Toxicogenomics Database
Pathway Commons computed the links between genes from records about chemicals. Many just mean that two genes share a chemical or a treatment in the cited papers.

DPH5 has its expression controlled by NOG [PMID 27188386].
DPH5 is affected by 2-methylcholine [PMID 21179406]; CGP 52608 [PMID 28238834]; all-trans-retinoic acid [PMID 21934132, 33167477]; benzo[a]pyrene diol epoxide I [PMID 19150397]; bisphenol A [PMID 25047013, 25181051, 32145629]; cobalt dichloride [PMID 19376846]; copper(II) sulfate [PMID 19549813]; cyclosporin A [PMID 20106945]; dicrotophos [PMID 28302478]; dorsomorphin [PMID 27188386]; methylmercury chloride [PMID 28001369]; ozone [PMID 35430440]; paracetamol [PMID 21420995, 33387578]; phenylmercury acetate [PMID 27188386]; thapsigargin [PMID 22378314]; tunicamycin [PMID 22378314]; valproic acid [PMID 21427059, 23179753, 25979313, 29154799].
DPH5 is in a complex with RORA.